ECI2: innate immunity interactions
Curated in InnateDB. Organism: Homo sapiens.

APP physically associates with PECI (physical association). protein array, PMID 21832049